Organism: Homo sapiens
Source: PhosphoSitePlus regulatory sites

Modified sites with a known effect (1):
- S505 phosphorylation: MAKERAHsTASHSSS | function: molecular association, regulation | process: cell motility, induced; cell growth, induced | protein binding: PTGIR (induced) | note: increases cell surface expression of functional PTGIR (aka hIP) leading to enhanced ligand binding and cAMP generation, increases endothelial cell migration and angiogenesis (tube formation) | PMID 21653824

Protein: PDZK1 (PDZ domain containing 1)
Protein type: Adaptor/scaffold
UniProt: Q5T2W1
